30S ribosomal protein S16 (rpsP, PA3745)

Organism: Pseudomonas aeruginosa PAO1
Location: Cytoplasmic
General function: DNA metabolic process, cellular protein metabolic process, translation
Specific function: deoxyribonuclease I activity, structural constituent of ribosome